sorting nexin-25
KEGG ortholog K17887
Symbol: SNX25, MDM1

[Functional classification]
* KEGG Orthology (KO) > Brite Hierarchies > Protein families: genetic information processing > Mitochondrial biogenesis
* KEGG Orthology (KO) > Brite Hierarchies > Protein families: signaling and cellular processes > Domain-containing proteins not elsewhere classified
* Mitochondrial biogenesis > Mitochondrial quality control factors > Mitochondrial dynamics > Morphogenesis factors
* Domain-containing proteins not elsewhere classified > Phox homology (PX) domain-containing proteins > Sorting nexins

[Genes in model organisms]
* Homo sapiens (human): SNX25
* Mus musculus (house mouse): Snx25
* Drosophila melanogaster (fruit fly): snz
* Saccharomyces cerevisiae (budding yeast): MDM1
* Rattus norvegicus (rat): Snx25
* Danio rerio (zebrafish): snx25
* Schizosaccharomyces pombe (fission yeast): snx12

[References]
* McConnell SJ and Yaffe MP. Nuclear and mitochondrial inheritance in yeast depends on novel cytoplasmic structures defined by the MDM1 protein. J Cell Biol 118:385-95 (1992) PMID:1378448
